A KEGG ortholog group

Functional classification:
  KEGG Orthology (KO) > Brite Hierarchies > Viral protein families > Viral proteins
  Viral proteins > dsDNA viruses (phages) > Escherichia phage

The ortholog described above: Enterobacteriaceae phage ATP-dependent target DNA activator
KEGG ortholog K07132
Symbol: MuB

Cross-references:
  COG: COG2842

References:
  Baker TA et al. MuB protein allosterically activates strand transfer by the transposase of phage Mu. Cell 65:1003-13 (1991) PMID:1646076
  Roldan LA and Baker TA. Differential role of the Mu B protein in phage Mu integration vs. replication: mechanistic insights into two transposition pathways. Mol Microbiol 40:141-55 (2001) doi:10.1046/j.1365-2958.2001.02364.x
